# vactosertib
Type: synthetic organic

Targets:
activin A receptor type 1B [ACVR1B] (inhibitor, inhibition, selective; pIC50 7.9; human; PMID 24786585)
transforming growth factor beta receptor 1 [TGFBR1] (inhibitor, inhibition, selective; pIC50 8.0; human; PMID 24786585)